Ankrah2021 - Genome scale metabolic model of Drosophila gut microbe Acetobacter fabarum (BioModels MODEL2002040002): Valine biosynthesis
Organism: Acetobacter fabarum
4 reactions and 7 genes.

1. Acetolactate synthase, EC 2.2.1.6
   H+ + 2 Pyruvate => (S)-2-Acetolactate + CO2  (cytoplasm)
   Genes: HK20_00550 and HK20_00530 and HK20_12495 and HK20_12490

2. Ketol-acid reductoisomerase (2,3-dihydroxy-3-methylbutanoate), EC 1.1.1.383, 1.1.1.86
   (S)-2-Acetolactate + H+ + NADPH <=> (R)-2,3-Dihydroxy-3-methylbutanoate + NADP+  (cytoplasm)
   Genes: HK20_12485

3. Dihydroxy-acid dehydratase (2,3-dihydroxy-3-methylbutanoate), EC 4.2.1.9
   (R)-2,3-Dihydroxy-3-methylbutanoate => 3-Methyl-2-oxobutanoate + H2O  (cytoplasm)
   Genes: HK20_02285

4. Valine transaminase, EC 2.6.1.42
   3-Methyl-2-oxobutanoate + L-Glutamate <=> 2-Oxoglutarate + L-Valine  (cytoplasm)
   Genes: HK20_05015

Genes: HK20_00550, HK20_00530, HK20_12495, HK20_12490, HK20_12485, HK20_02285, HK20_05015